iEC042_1314: Pentose Phosphate Pathway
Organism: Escherichia coli 042
12 reactions and 12 genes.

- D-Glucose 6-phosphate + NADP+ <=> 6-phospho-D-glucono-1,5-lactone + H+ + NADPH in the cytosol. Glucose 6-phosphate dehydrogenase (EC 1.1.1.363, 1.1.1.49), encoded by zwf [EC042_2019].
- 6-phospho-D-glucono-1,5-lactone + H2O => 6-Phospho-D-gluconate + H+ in the cytosol. 6-phosphogluconolactonase (EC 3.1.1.31), encoded by pgl [EC042_0786].
- 6-Phospho-D-gluconate => 2-Dehydro-3-deoxy-D-gluconate 6-phosphate + H2O in the cytosol. 6-phosphogluconate dehydratase (EC 4.2.1.12), encoded by edd [EC042_2018].
- 2-Dehydro-3-deoxy-D-gluconate 6-phosphate => Glyceraldehyde 3-phosphate + Pyruvate in the cytosol. 2-dehydro-3-deoxy-phosphogluconate aldolase (EC 4.1.2.14, 4.1.2.55), encoded by eda [EC042_2017].
- Glyceraldehyde 3-phosphate + Sedoheptulose 7-phosphate <=> D-Erythrose 4-phosphate + D-Fructose 6-phosphate in the cytosol. Transaldolase (EC 2.2.1.2), encoded by talA [EC042_2663] or talB [EC042_0009].
- Sedoheptulose 1,7-bisphosphate <=> Dihydroxyacetone phosphate + D-Erythrose 4-phosphate in the cytosol. Sedoheptulose 1,7-bisphosphate D-glyceraldehyde-3-phosphate-lyase (EC 4.1.2.13), encoded by fbaA [EC042_3134].
- D-Erythrose 4-phosphate + D-Xylulose 5-phosphate <=> D-Fructose 6-phosphate + Glyceraldehyde 3-phosphate in the cytosol. Transketolase (EC 2.2.1.1), encoded by tktB [EC042_2664].
- Alpha-D-Ribose 5-phosphate + D-Xylulose 5-phosphate <=> Glyceraldehyde 3-phosphate + Sedoheptulose 7-phosphate in the cytosol. Transketolase (EC 2.2.1.1), encoded by tktB [EC042_2664].
- ATP + Sedoheptulose 7-phosphate => ADP + H+ + Sedoheptulose 1,7-bisphosphate in the cytosol. Phosphofructokinase (s7p) (EC 2.7.1.11), encoded by pfkA [EC042_4290].
- 6-Phospho-D-gluconate + NADP+ => CO2 + NADPH + D-Ribulose 5-phosphate in the cytosol. Phosphogluconate dehydrogenase (EC 1.1.1.44, 1.1.1.351), encoded by gnd [EC042_2272].
- D-Ribulose 5-phosphate <=> D-Xylulose 5-phosphate in the cytosol. Ribulose 5-phosphate 3-epimerase (EC 5.1.3.1), encoded by rpe [EC042_3647].
- Alpha-D-Ribose 5-phosphate <=> D-Ribulose 5-phosphate in the cytosol. Ribose-5-phosphate isomerase (EC 5.3.1.6), encoded by rpiA [EC042_3124].